hsa-miR-29c-5p
Organism: Homo sapiens
Identifier: MIMAT0004673

Regulation collected from pathway and interaction resources:
- BCL2L2 (Bcl-2-like protein 2) induces transcription of hsa-miR-29c-5p [TransmiR; PMID 22850539]
- EPAS1 (Endothelial PAS domain-containing protein 1) induces transcription of hsa-miR-29c-5p [TransmiR; PMID 23467423]
- FOXA2 (Hepatocyte nuclear factor 3-beta) induces transcription of hsa-miR-29c-5p [TransmiR; PMID 24722248]
- HDAC4 (Histone deacetylase 4) induces transcription of hsa-miR-29c-5p [TransmiR; PMID 25612003]
- HIF1A (Hypoxia-inducible factor 1-alpha) induces transcription of hsa-miR-29c-5p [TransmiR; PMID 23467423]
- MYC (Myc proto-oncogene protein) represses transcription of hsa-miR-29c-5p [TransmiR; PMID 18066065]
- NFE2L2 (Nuclear factor erythroid 2-related factor 2) induces transcription of hsa-miR-29c-5p [TransmiR; PMID 25283360]
- NFKB1 (Nuclear factor NF-kappa-B p105 subunit) represses transcription of hsa-miR-29c-5p [TransmiR; PMID 18977326]
- RELA (Transcription factor p65) represses transcription of hsa-miR-29c-5p [TransmiR; PMID 26453978]
- SP1 (Transcription factor Sp1) represses transcription of hsa-miR-29c-5p [TransmiR; PMID 26453978]
- STAT3 (Signal transducer and activator of transcription 3) induces transcription of hsa-miR-29c-5p [TransmiR; PMID 26108174]
- TAL1 (T-cell acute lymphocytic leukemia protein 1) induces transcription of hsa-miR-29c-5p [TransmiR; PMID 23857984]
- YY1 (Transcriptional repressor protein YY1) represses transcription of hsa-miR-29c-5p [TransmiR; PMID 18977326]